# YtrA regulon

Organism: Clostridium tetani E88
Source: RegPrecise 3
Regulator type: Transcription factor
Size: 5 genes in 1 operons
Method: comparative genomics reconstruction; positions are relative to the first gene's start codon

Regulated operons:
Operon ytrA-ytrB-ytrC-CTC01987-CTC01988
  Site: AAGTGTACTAATAATAATAACACACAC at -55 (score 6.1)
  ytrA (CTC01984): Transcriptional regulator, GntR family
  ytrB (CTC01985): ABC-type transport system, ATPase component
  ytrC (CTC01986): ABC-type transport system, permease component
  CTC01987: transporter
  CTC01988: membrane spanning protein

Biological process: Multidrug resistance; Multidrug efflux; Antibiotic resistance
Regulator family: GntR/Others
Regulator locus tag: CTC01984
Regulog: YtrA - Clostridia-1
